Pathway: D-alanine biosynthesis
Organism: Shigella dysenteriae serotype 1 (strain Sd197)

Class: Amino-acid biosynthesis

Sub-pathway: D-alanine from L-alanine
Step 1 of 1: Alanine racemase, gene alr (SDY_4521), UniProt Q327W0, EC 5.1.1.1
  L-alanine = D-alanine [RHEA:20249]
  Cofactors: pyridoxal 5'-phosphate
  Evidence for the pathway: by sequence model
